HPA3 (SGD:S000000792)
GO-CAM causal activity model. Organism: Saccharomyces cerevisiae S288C.

Annotated activities:
- HPA3 has D-amino-acid N-acetyltransferase activity [PMID 15375647]
- HPA3 has N-acetyltransferase activity [PMID 23775086]
- HPA3 acts in cellular detoxification of nitrogen compound [PMID 16362288, PMID 23775086]
- HPA3 acts in protein acetylation [PMID 23775086]
- HPA3 acts in D-amino acid catabolic process [PMID 16362288]
Other statements:
- HPA3 (located in cytoplasm) [PMID 14562095]
- HPA3 (located in nucleus) [PMID 14562095]